ZNF460 (zinc finger protein 460)
Homo sapiens, CollecTRI2

Regulator class: DNA-binding transcription factor
Content: signed links from curated resources and from text mining of abstracts (ExTRI2); counts in brackets are statements of an increase or a decrease

Activated targets (4):
- APOC1 (apolipoprotein C1): ExTRI2 (2 up, 0 down); PMID 36563923
- CLDN12 (claudin 12): ExTRI2 (2 up, 0 down); PMID 35442145
- COMMD7 (COMM domain containing 7): ExTRI2; PMID 37057209
- LINC00857 (long independently transcribed non-coding RNA 857): ExTRI2; PMID 35442145

Targets with no sign in the literature, given a positive sign by the database's default rules (6):
- RPS8 (ribosomal protein S8): ExTRI2; PMID 34362480
- RPS15 (ribosomal protein S15): ExTRI2; PMID 34362480
- RPS27A (ribosomal protein S27a): ExTRI2; PMID 34362480
- RPS3 (ribosomal protein S3): ExTRI2; PMID 34362480
- RPS21 (ribosomal protein S21): ExTRI2; PMID 34362480
- MTO1 (mitochondrial tRNA translation optimization 1): ExTRI2; PMID 34738503
